Benzo(a)pyrene
Rattus, Comparative Toxicogenomics Database, MeSH D001564

Benzo(a)pyrene results in increased expression of protein:
- CYP1A, GSTA1, GSTA2, GSTA3, GSTA4, GSTP1 (PMID 9395218)
